# Scgb1a1, secretoglobin, family 1A, member 1 (uteroglobin) (Mus musculus)

Lipid-related gene in the LIPID MAPS Proteome Database (LMP002755). Gene ID 22287. UniProt Q06318.

Synonyms: CC10; CC16; CCSP; PCB-BP; UG; UGB; Utg
Alternate names: uteroglobin; CCPBP; Blastokinin; PCB-binding protein; clara cell 17 kDa protein; clara cell secretory protein; secretoglobin family 1A member 1; clara cells 10 kDa secretory protein; clara cell phospholipid-binding protein
Map Location: 19 A 19
Function: Binds phosphatidylcholine, phosphatidylinositol, polychlorinated biphenyls (PCB) and weakly progesterone, potent inhibitor of phospholipase A2.
Induction: By glucocorticoids.
Similarity: Belongs to the secretoglobin family. {ECO:0000305}.
Subcellular Location: Secreted.
Subunit: Homodimer; antiparallel disulfide-linked.
Tissue Specificity: Clara cells (nonciliated cells of the surface epithelium of the pulmonary airways).
GO function: phospholipase A2 inhibitor activity (IEA)
GO process: negative regulation of interferon-gamma production (IDA); negative regulation of interleukin-13 production (IDA); negative regulation of interleukin-4 production (IDA); negative regulation of interleukin-5 production (IDA); negative regulation of T cell proliferation (IDA); negative regulation of transcription from RNA polymerase II promoter (IDA); regulation of inflammatory response (IDA); regulation of mRNA stability (IDA); response to cytokine (IEA); response to drug (IEA); response to fibroblast growth factor (IEA); response to glucocorticoid (IEA); response to lipopolysaccharide (IEA); response to ozone (IEA); response to silicon dioxide (IEA); response to xenobiotic stimulus (IEA)
GO component: cytoplasm (IDA); extracellular space (IEA); intracellular (IDA); nuclear envelope (IEA); rough endoplasmic reticulum (IEA); secretory granule (IEA)
Domains: Secretoglobin; Uteroglobin